ACER3 (Homo sapiens): relations recorded in Comparative Toxicogenomics Database
Gene-to-gene relations here were derived automatically, often by joining two papers through a shared chemical. They need not mean that one gene acts on the other.

ACER3 is affected by 17beta-estradiol [PMID 31614463]; 2,2',4,4',5,5'-hexachlorobiphenyl [PMID 34627992]; 2,3,7,8-tetrachlorodibenzodioxine [PMID 20106945, 21632981]; Arsenic [PMID 32525701]; CGP 52608 [PMID 28238834]; all-trans-retinoic acid [PMID 33167477]; aristolochic acid A [PMID 33212167]; atrazine [PMID 22378314, 31315571]; benzo[a]pyrene [PMID 22228805, 26238291, 27901495]; bisphenol A [PMID 31601247]; butanal [PMID 26079696]; cyclosporin A [PMID 25562108]; dicrotophos [PMID 28302478]; doxorubicin [PMID 29803840]; folic acid [PMID 21867686]; kojic acid [PMID 16595896]; methyl methanesulfonate [PMID 23649840]; paracetamol [PMID 22230336, 26690555, 33387578]; quercetin [PMID 21632981]; sunitinib [PMID 31533062]; trichostatin A [PMID 28542535]; urethane [PMID 28818685]; valproic acid [PMID 24935251, 25979313, 29154799].
ACER3 is in a complex with RORA.